Reaction: a 7,8-dihydroneopterin (MNXM1371238) = Dihydromonapterin (MNXM148224)
Not balanced or not checked.

The same reaction in each source database:
- BiGG: Dihydromonapterin = Dihydroneopterin

Names: Dihydroneopterin epimerase

Source identifiers: BiGG DHNPTE
MetaNetX MNXR138236
